GDP-alpha-D-mannose biosynthesis in Plasmodium falciparum (isolate 3D7)

Class: Nucleotide-sugar biosynthesis

Sub-pathway: alpha-D-mannose 1-phosphate from D-fructose 6-phosphate
Step 2 of 2: Phosphomannomutase, gene PF3D7_1017400, UniProt Q8IJM5, EC 5.4.2.8, 5.4.2.2
  alpha-D-mannose 1-phosphate = D-mannose 6-phosphate [RHEA:11140] PMID:34973333
  alpha-D-glucose 1-phosphate = alpha-D-glucose 6-phosphate [RHEA:23536] PMID:34973333
  Cofactors: Mg(2+)
  Regulation: Inhibited by alpha-D-glucose-1-phosphonate substrate analog 6NHOH-G1CP (compound D9).
  Location: Cytoplasm
  Evidence for the pathway: curator inference (PMID:34973333)
